HAND2 (Homo sapiens): relations recorded in Comparative Toxicogenomics Database
This database curates links between chemicals and genes. Its gene-to-gene pairs are inferred by rule, often only because both genes are linked to the same chemical, so the cited papers may not show a direct effect.

HAND2 has its expression controlled by BMP4 [PMID 34480604]; EGF [PMID 34480604]; FGF1 [PMID 34480604]; FGF2 [PMID 34480604]; FGF9 [PMID 34480604]; HGF [PMID 34480604]; INHBA [PMID 34480604]; INS [PMID 28628672]; WNT3A [PMID 34480604].
HAND2 is affected by 17beta-estradiol [PMID 17404688]; 2,2',5,5'-tetrachlorobiphenyl [PMID 36804509]; 2,3,7,8-tetrachlorodibenzodioxine [PMID 21296121]; 3-isobutyl-1-methyl-7H-xanthine [PMID 28628672]; 4,4'-sulfonyldiphenol [PMID 31601247]; 5-fluorouracil [PMID 24737281]; CGP 52608 [PMID 28238834]; CHIR 99021 [PMID 34480604]; L-ascorbic acid [PMID 34480604]; L-ascorbic acid 2-phosphate [PMID 34480604]; S-(1,2-dichlorovinyl)-L-cysteine [PMID 35811015]; XAV939 [PMID 34480604]; aflatoxin B1 [PMID 27153756]; all-trans-retinoic acid [PMID 34742744]; arotinoid acid [PMID 34480604]; arsenite(3-) [PMID 23974009]; benzo[a]pyrene [PMID 27901495, 32234424]; bisphenol A [PMID 28628672, 31601247]; bisphenol F [PMID 28628672]; cortisol [PMID 34480604]; cytarabine [PMID 21198554]; dexamethasone [PMID 28628672]; doxorubicin [PMID 11073966, 24853142, 29803840]; indometacin [PMID 28628672]; lipopolysaccharide [PMID 35811015].
HAND2 is affected by progesterone [PMID 17404688, 18070364, 20864642, 30892605].
HAND2 is in a complex with RORA.